Methotrexate (part 1 of 5)
Homo sapiens, Comparative Toxicogenomics Database, MeSH D008727

Methotrexate results in increased expression of mRNA:
- ABCB4, ABCB5, ACHE, ADAM22, ADD1, ADRB2, AHSG, AKAIN1, AKAP7, ALG14, ANKUB1, AP1S3, APBA1, ARG1, ARGLU1, ARHGAP1, ARHGAP5, ARHGEF7-IT1, ARMCX3, ASIC2, ATF2, ATF6B, ATP1A4, ATXN1, BFSP2-AS1, BTRC, C15orf62, C1orf116, C2CD3, C2orf92, CACNA1A, CACNG8, CADM1, CALN1, CASP2, CASZ1, CBX2, CCDC144CP, CCDC152, CCDC171, CCDC7, CD24, CDC14B, CDK5RAP2, CDK6, CDS1, CEP104, CEP350, CERS5, CFAP46, CFAP97D1, CFAP99, CHD6, CIMIP1, CLK4, CLSPN, CNKSR2, CNST, COL4A3, CREB3L2, CRNN, CST9L, CTSG, CUZD1, CXorf51A, CYB561, CYTH3, DCAF12L2, DCX, DDA1, DEFB132, DIPK1B, DLC1, DMGDH, DNAJB5, DNMT3A, DOCK6, DOK6, DPYSL3, DSG3, DUBR, DYNC1LI2, ECE2, ELOA, ENO3, EPHA5-AS1, ERCC8, ERGIC1, ERICH5, ESPN, ETV4, EVI5, FA2H, FABP3P2, FAF2, FAM226B, FAM43A, FANCB, FBXO41, FCN2, FOXK2, FRA10AC1, FRMD5, FRYL, FSTL5, FXYD4, FZD3, GAB1, GAPVD1, GAREM2, GCSAML, GJA3, GLP2R, GOT2P1, GPBP1, GREB1L, GRIN2A, GRIN3A, GRK4, GSTA1, GTF2IRD2B, GTPBP2, H1-3, HABP4, HMCN2, HMX2, HNRNPUL2, HOXB3, HOXB9, HS6ST2, HSPG2, HYMAI, IGF2BP2, IGHM, IKZF2, IL33R, IL23A, ILDR2, INSM2, INVS, IRF5, JMJD1C-AS1, JPT2, KALRN, KCNMA1, KCNQ1OT1, KDM4B, KIAA1549, KIF2B, KIRREL1 (PMID 24449571)
- KITLG, KLHL10, KPNB1, KRT25, LCAL1, LGI3, LIN52, LINC00299, LINC00673, LINC00900, LINC00960, LINC01088, LMO4, LOXL2, LRP2, LRRC17, LRRC37A5P, LRRC77P, LRRN3, LRTOMT, LSM14B, MAGEA12, MAGIX, MAILR, MAP2, MARF1, MBD1, MCF2L, MCM3AP, MCPH1, MCTS1, MED13L, MGAT5, MICAL3, MIP, MIPOL1, MIR205HG, MIR7-3HG, MKRN2, MLIP, MMACHC, MMP16, MPZL1, MRGPRX2, MS4A2, MTAP, MTHFD1L, MTIF3, MTNAP1, MTNR1B, MYB, NBPF1, NFIX, NFYC-AS1, NID1, NPC1L1, NPHP1, NPPB, NPTXR, NRDE2, NSG1, NUDT3, NUP62CL, OAZ3, OBP2B, OGFOD1, OIP5-AS1, OPRM1, OR2A4, OR2F2, OR5H1, OR6A2, OSR1, OXGR1, PACC1, PALLD, PARD3B, PARP2, PBRM1, PCDH7, PCDHGA9, PCDHGC3, PCMTD1, PDE4C, PDE7B, PELI3, PER3, PHF6, PI15, PIGV, PIK3C3, PKHD1L1, PLA2G12A, PLEKHA5, PNMA6A, PNRC2, POLDIP3, POLR2A, POM121L8P, PPFIBP1, PPP1R26-AS1, PPP1R3C, PRAMEF11, PRKAB2, PRPF6, PRR14L, PRUNE2, PTCHD4, PTHLH, PTPN12, PTPN21, PTPRJ, PXMP4, QTMAN, RAB30, RAB40C, RABEP1, RADX, RAE1, RALGAPB, RAP2A, RBL1, RBM27, REPS1, RERE, RFFL, RFTN1, RGS7, RNGTT, RORB, RPH3AL, RPL35A, RTKN2, RUFY2, S1PR2, SAMD4A, SBSPON, SERP2, SERPINB4, SESN3, SH3TC2, SHOX2, SIKE1, SIRPA, SIRPB1, SLAIN2, SLC22A13, SLC22A7, SLC27A6, SLC2A2 (PMID 24449571)
- SLC51A, SMARCB1, SNHG29, SNX18, SNX19, SNX25, SPATS2L, SPIN2A, SRPK2, ST8SIA2, STAP1, STK33, STOML3, STON2, STX18-AS1, SULT1C2, SYS1, SYT1, SYTL3, TACC2, TCEA2, TCP11L2, TDRD3, TEF, TERB2, TET1, THAP11, TMEM74, TNRC6B, TNXB, TPSAB1, TPSB2, TPTE2, TPTE2P1, TRADD, TRIM13, TSHZ2, TTC29, TUBD1, U2AF1, UBE2W, UBE3C, UCP1, UPB1, URB1-DT, VANGL2, VAPB, VDAC3, VIL1, VN1R1, VNN3P, VPS13D, VPS53, VTCN1, WAPL, WDR64, WFIKKN2, WNT16, WRNIP1, XRRA1, ZC2HC1A, ZFHX4, ZFP2, ZKSCAN3, ZMYND11, ZNF233, ZNF286A, ZNF407, ZNF438, ZNF492, ZNF519, ZNF543, ZNF585B, ZNF639, ZNF711, ZNF827, ZNF93, ZSCAN12, ZSWIM4, ZXDA (PMID 24449571)
- AKT1, APAF1, APP, ATG12, ATG16L1, ATG16L2, ATG4A, ATG4B, ATG4D, ATP2A2, ATP2B4, BAK1, BAX, BCL2L1, BECN1, BIRC3, BMP1, BRCA1, CACNA1C, CALM2, CALM3, CAMK2D, CAMK2G, CASP10, CASP7, CASP9, CAV1, CCK, CCL5, CCND1, CCND2, CCNG1, CFL2, CGN, CLDN1, CLDN23, CLDN4, CLDN7, CLTB, COX6B2, CST6, CTNNA1, CTNND1, CXCL1, DRAM1, EDN1, ERBB2, EREG, EZR, FTH1, GADD45B, GADD45G, GPD2, GRIN2C, GSN, HMOX1, ICAM1, IFNGR1, IGFBP6, IKBKG, IL13RA1, IL1R2, IL1RN, IL22RA1, IL4R, IRAK1, IRF1, ITGA3, ITGB1, ITGB2, ITGB4, ITGB8, ITPR1, ITPR3, KAT2B, LIF, LMNA, LTBR, MAOA, MAOB, MAP1LC3B, MAP2K3, MAP2K4, MAP3K14, MAP3K8, MAP4K4, MAPK1, MAPK11, MAPK7, MDM2, MET, MICB, MMP1, MMP10, MMP15, MMP7, MXD1, MYD88, MYL12A, MYL12B, NCF4, NDUFAF1, NFKB2, NOS2, NOS3, NRG1, NRP1, OCLN, OGDH, PAK2, PAK6, PCNA, PDGFA, PERP, PIDD1, PLA2G4C, PLAGL1, PLAT, PLAU, PPARD, PPID, PPP3CC, PRDX1, PRKAR1B, PSEN1, PSMB8, RELB, RHOA, RHOF, RHOU, RHOV, RRAS, RRM2B, SEMA3A, SEMA3B, SEMA7A, SERPINB1, SERPINB5, SERPINE2, SOD3, SPTAN1, SQSTM1, SRC, STAT1, TAB2, TGFA, TICAM1, TIGAR, TIMP3, TJP1 (PMID 21678067)
- TJP3, TLN2, TLR1, TLR2, TLR3, TNFRSF10A, TNFRSF12A, TNFRSF21, TNFRSF25, TNFSF15, TP53, TP53I3, TP53INP1, TRPV6, TXNRD1, UBD, VCL, VDR, ZYX (PMID 21678067)
- ABCD3, ACAA2, ACACB, ACADM, ACADVL, ACSL4, ACSL6, ACSS2, ADIPOR1, ADIPOR2, AGPAT3, AIP, AMACR, ANGEL2, ANKH, ATP23, AUH, C3, C5, C8A, CASP8, CAT, CCDC82, CD1D, CD58, CD81, CEACAM5, CEACAM6, CFAP44, CLN8, CPT1A, CXCL12, CYCS, CYP19A1, CYP4A11, CYP4F3, CYP4V2, DGAT1, DGAT2, DIS3L, DLAT, DMXL2, DNASE1, ECH1, ECHS1, EHHADH, EPAS1, F2, F2RL1, FABP1, FADS1, FAS, FCGR2A, FN1, GATA3, GCNT1, GLYATL1, GPAM, GSTA2, HADHA, HADHB, HERC1, HIBCH, HPGD, HRH1, HSD11B1, HSD17B4, HSH2D, HSPA4, IL17RB, IL18, INSR, IRAK4, ITGA1, ITGA5, ITGAL, KLHDC10, KLKB1, LBP, LSP1, MALT1, MBP, MECR, MINDY1, MLXIP, MTM1, NBR1, NFAT5, NFATC3, NGF, NINL, OCRL, OPRK1, PCK1, PCYOX1, PDCD7, PECR, PEX7, PHYH, PLA2G2A, PLCXD1, PLPP3, PLXNB1, PNPLA3, PPARA, PPIL4, PRKAG2, PROS1, PTEN, PXN, RALGPS2, RMP64, RP2, RSAD1, SCD, SDS, SEC31B, SELENOP, SETD6, SLC27A2, SLC47A1, STAT4, STX16, SUGP2, SUN1, SYNJ2, TCF12, TNC, TNFSF4, TNRC6A, TOMM40, TPCN1, TRAF3, TSC2, UVSSA, WDR26, WDR59, ZBTB43, ZCCHC8, ZFP14, ZHX3, ZNF10, ZNF614, ZNF638 (PMID 17400583)
- AADAC, ACER2, ANKRA2, ANKRD20A8P, ARG2, BHLHE40, C9orf72, CEBPB, DDIT3, DYRK3, ENKUR, ENTPD7, GCH1, IL11, IL32, KBTBD8, KDM7A, KLHL21, MFSD2A, MYH16, NFIL3, NIPAL4, PPP1R15A, RND3, RNF114, RRP12, SAT1, SESN2, SNHG12, TAF4B, TRAF1, ZNF79 (PMID 24657277)
- ANTXR1, AOX1, CCN1, CCN2, COL1A1, DDX10, EFEMP1, ENPP2, ENTPD3, FBLN1, FGF1, FGF7, GPM6B, ID3, LXN, MXRA5, NID2, PPP4R2, PRELP, RARRES1, SLC7A8, SPON1, STS, THBS1, TXNIP (PMID 19192274)
- AREG, B3GNT9, CAV2, CSTA, CXCL3, CXCL8, DDIT4, GEM, GPRC5A, GSDME, HSPB8, IGFBP3, IL1A, IL1B, ITGA6, ITM2A, JAG1, KHDRBS3, MID1IP1, PLIN2, PLTP, PROCR, PSTPIP2, SFN, UPP1 (PMID 17379860)
- BCL2A1, CDK2, CFLAR, MCL1, MMP9, S100A12, S100A9, TNFRSF10C, TNFSF10 (PMID 17696278)
- DUSP1, DUSP10, DUSP14, HSPB1, RAC1, SLC31A2 (PMID 19100307)
- AP5S1, ATF3, E2F8, RWDD3, ZNF282 (PMID 33770205)
- ABCC1, ABCG2, NPM1, VIM (PMID 24736981)
- BBC3, CDKN1A, PMAIP1, TNFRSF10B (PMID 21114963)
- BCL2, CYP3A4, SOD1, TNF (PMID 29027214)
- BIK, GADD45A, TNFRSF9 (PMID 18483502)
- CD55, SOD2, UCP2 (PMID 25575725)
- DHFR, MTHFR, TYMS (PMID 23838799)
- SULT1A1, SULT1E1, SULT2A1 (PMID 15986412)
- UGT1A1, UGT1A4, UGT1A6 (PMID 20854796)
- ABCA1, CYP27A1 (PMID 19035488)
- ABCA2, ABCA3 (PMID 16928819)
- ADORA2A, ADORA2B (PMID 22682496)
- BMP2, TNFSF14 (PMID 20008919)
- CDKN1B, MAPK9 (PMID 22183962)
- ABCB1 (PMID 17982279)
- ABCC2 (PMID 23897011)
- ACTA2 (PMID 27605418)
- CASP3 (PMID 24935781)
- CD36 (PMID 32535746)
- CHEK1 (PMID 22484375)
- CST7 (PMID 25339124)
- F3 (PMID 12542493)
- GPX1 (PMID 25330300)
- IL6 (PMID 24444433)
- SERPINE1 (PMID 31170432)
- WNT5A (PMID 17320366)
- XAF1 (PMID 24967384)

Methotrexate results in decreased expression of mRNA:
- ABCF2, ABHD1, ADAM8, ADCY3, ADGB, ADGRE2, ADM5, ADRB1, AGTRAP, AJAP1, AKIRIN1, AMN, ANKRD16, ANKRD34A, ANKRD44, ANO2, AOX1, APTX, AREG, ARNT, ARRB1, ARSD, ASB6, ASGR2, ATG2B, ATP2C2, ATP8B3, B3GAT2, B4GALT3, BAZ1A, BCL3, BIN3-IT1, BMAL1, BTBD9, C17orf67, C1RL-AS1, C20orf204, CACNA1C, CARS1, CASD1, CASP10, CASP9, CASR, CBLB, CCDC158, CCDC40, CCDC71L, CCNE2, CCR2, CCRL2, CD163L1, CD1A, CD209, CDC42SE1, CDK12, CEBPB, CEBPE, CENPI, CES2, CFAP68, CFHR5, CHERP, CHFR, CHKA, CHKB-DT, CHRD, CHST15, CISH, CLCF1, CLDN9, CLEC4G, CLNK, BLOC1S4, COX4I1, CPEB2, CPPED1, CR1, CRCP, CREM, CTNNA1, CTNND1, CTRL, CWC25, CXCL1, CXCL2, CXCL3, CXCR6, CYP2C9, CYP7A1, CYSLTR2, DCAF1, DDX28, DENND2D, DGKH, DHX8, DMRT1, DNAH17-AS1, DUOXA2, DXO, E2F3, EGR1, EGR4, EHD4, EIF4A1, ELFN1, ELL, EMC1, ENTPD3-AS1, ERH, ERMP1, F13A1, SIRAL2, FAM181B, FAM86B3P, FAT3, FBXO38, FCN1, FHL5, FKBP1A, FKBP4, FKBP8, FNDC10, FOXC1, FOXRED2, FRMD8, FTH1, FUS, GABRA5, GABRD, GAD1, GART, GCA, GCN1, GFER, GGCX, GIMAP1, GLP1R, GLS, GPR4, GPR55, GRIK3, GUSBP3, H2BC14, H3-3B, H4C11, HAUS4, HDAC1, HDAC10, HFM1, HIF3A (PMID 24449571)
- HLA-DRB4, HNRNPAB, HNRNPC, HOXA11, HOXB8, HPCAL4, HPR, HRH4, HS1BP3, HS6ST3, HSPD1, HUS1B, IER2, IFITM1, IFITM2, IFITM3, IFNAR2, IGFBP4, IGHMBP2, IL21R, IL23R, IL2RA, IPO11, IQCF1, ITGA9, ITPK1-AS1, KATNIP, KCNK9, KCNQ2, KCTD10, KIR2DS2, KLK15, KSR1, LANCL2, LCP2, LILRA3, LIMD1, LIN7A, LINC00923, LINC01002, LINC01128, LINC02603, LINC02909, LITAF, LRRC25, LSAMP, LSG1, LTB4R, MAD2L1BP, MAK, MAP2K3, MAP3K14-AS1, MAP3K6, MAP3K8, MCF2L2, MCMDC2, MCTP2, MEAK7, MED14OS, MED28, MIEF1, MIR223, MLX, MMP26, MNT, MOBP, MOG, MPHOSPH6, MRPL4, MSTO1, MTHFR, MUC2, MX2, MYCL, NUCLEOLIN, NCOA6, NEIL2, NF2, NGFR, NHERF2, NKAIN4, NLRC5, NOC2L, NOD1, NOS3, NPY2R, NSUN3, NUAK2, NUDCD3, NUDT16, NUP50, NUP54, OGFR, OLFM1, OMP, OR1C1, OR1E3, OSBPL2, OSBPL5, OTUD1, OTUD5, OTX1, OXCT1, PATZ1, PAXBP1-AS1, PBX2, PCDHGA3, PCOTH, PHF23, PIGO, PIM1, PISD, PITPNA, PIWIL2, PKHD1, PKP1, PLAC8, PLAU, PLCXD2, POF1B, POLR1B, POLR1C, POLR2M, POLR3E, POU4F1, PPIA, PPIH, PPP2CB, PRDM2, PREX2, PRKAG2, PRPF3, PRR5L, PSMB2, PSMD9, PTBP1, PTMA, PTPN18, PYCR2, QSOX2, RAB20, RAB43, RANBP1, RAP2B, RBFOX3, RBM26, RBM8A, RBMX2, RC3H1, REM2 (PMID 24449571)
- RFWD3, RIN3, RNASET2, RPL3, RPS6, RSPH4A, RSPO4, SBNO2, SERPINB9, SEZ6, SHB, SHCBP1L, SIK3, SLAMF1, SLC12A7, SLC25A44, SLC26A3, SLC2A3, SLC34A2, SLC35A2, SLC46A1, SLC7A3, SLC9A8, SMAD6, SMCR8, SMIM12, SNAI3-AS1, SNRPB, SNTG2, SOCS3, SOHLH1, SOX1, SP110, SPMIP9, SPNS2, SRPRA, ST3GAL1, STAB1, STAT3, STAT6, STRADA, STYK1, STYXL1, SULT2A1, SUPT3H, SYT5, TACSTD2, TAFA2, TAS2R50, TBC1D25, TBL1XR1, TBL1Y, TCFL5, TCHP, TEX12, TGFA, THBD, TIMM17A, TM4SF20, TMC6, TMEM107, TMEM120B, TMEM131, TMEM176B, TNFRSF10B, TNFRSF1A, TOP1, TPMT, TRAV8-3, TRIB1, TRPM6, TUBB2A, TULP2, TUSC7, TXNRD2, UBE2I, UBE3B, UBXN1, UCK2, UGT1A6, UMPS, USP15, USP22, USP3, VHL, VSTM4, YDJC, YRDC, ZAR1, ZBTB11-AS1, ZC3H12A, ZFAND2A, ZNF229, ZNF29P, ZNF317, ZNF333, ZNF35, ZNF410, ZNF44, ZNF584, ZNF587B, ZNF747, ZNF839, ZNHIT2, ZRSR2, ZZEF1 (PMID 24449571)
- ABCD1, ADAMTS7, ADAT3, ADM, ALOX12, ANTKMT, AP3D1, APLN, APP, ARHGDIB, ASCL3, ATP5MJ, C1QB, C3orf36, C5AR1, C8orf33, CCL11, CCL13, CCL19, CCL2, CCL21, CCL25, CCL3, CCL3L1, CCL4, CCL5, CCL8, CCN2, CD19, CD1B, CD2, CD247, CD28, CD47, CD48, CD86, CD93, CEACAM3, CHRNE, CLPTM1, COLEC12, CORO1A, COX6A1, COX6B1, CSF1, CSF1R, CSF3R, CST7, CTSG, CTSS, CXCL11, CXCR2, DNAJB5, DUSP2, ELF1, EMC10, ESRRA, FA2H, FAM167B, FAM89B, FAR1, FCER1G, FCGR2B, FCGR3B, FGF12, FGF19, FGF8, FPR1, FPR2, FYB1, GEM, GFI1, GJA4, GPR183, GZMA, HCRT, HLA-DRA, HLA-G, HPRT1, HSPA1B, ICOSLG, ID3, IFNG, IL15RA, IL16, IL17A, IL18RAP, IL1A, IL1R2, IL33R, IL2RB, IL3, IL32, IL4, IMPDH1, IMPDH2, INPP4A, INS, IRAG1, JAK3, KCNK7, KISS1, KITLG, KLF2, KLHDC7B, KLRD1, KRT71, KRT82, LAGE3, LGR5, LILRB1, LILRB2, LILRB3, LY96, MFAP4, MIS18A, MRGPRX2, MTMR7, MUC6, MYC, NBL1, NCF4, NCK1, NOD2, NOS2, NPTN, NR3C1, NXN, OGN, PDGFB, PF4, PLPPR4, PLSCR1, PNPLA4, POLR1G, PPARD, PRL, PRNP, PRR3, PRTN3, PTGIS, PTPRC, PYCR3, RAB6C, RAMP1, RAMP2, RELB, RGS1, RGS2, RGS4 (PMID 17400583)
- RPL26, RUSF1, S100A11, S100A9, SCAND1, SEC23B, SELL, SEMA4A, SERF2, SERPINH1, SF3B3, SFTPB, SIRT2, SKA2, SKA3, SLC11A1, SLC27A1, SLC38A10, SLCO2A1, SPHK1, SPHK2, SRC, SRM, STAT5A, TAOK2, TBKBP1, TCF21, TENM1, TGFB1, THBS1, THNSL1, TLR4, TNFAIP8, TNFRSF9, TNFSF9, TOM1, TOR2A, TP53, TYROBP, UBQLN3, VAV2, VAV3, VCAM1, VPS13B, WDR45B, YTHDF2 (PMID 17400583)
- AGMO, ALDH1A1, ANLN, ARHGAP11A, ASF1B, ASPM, AURKA, BRIP1, BUB1, BUB1B, CCBE1, CCNA2, CCNB1, CCNB2, CDC20, CDCA8, CDKN3, CENPF, CENPK, CIT, DEPDC1, DLGAP5, E2F8, ERCC6L, FAM111B, FANCD2, FIGN, FOXM1, GIMAP2, GINS2, GPSM2, H1-5, H2BC3, H2BC9, H3C11, HMMR, ITGBL1, KIF11, KIF15, KIF18B, KIF20A, KIF23, KIF4A, KIFC1, KNL1, LMNB1, MCM6, MELK, MKI67, MNS1, MPP1, NCAPG2, NCAPH, NDC80, NEIL3, NUF2, NUSAP1, OIP5, PBK, PCLAF, PLK1, PLSCR4, POLE2, PRIM1, PRR11, RRM2, SGO2, SHCBP1, SKP2, SPAG5, SPC24, SPC25, TMEM106C, TMEM71, TOP2A, WDR76 (PMID 24657277)
- ACKR3, AMIGO2, ASNS, BCL2A1, BST2, CCL20, CLGN, COXFA4L2, CXCR4, GBP1, GSDME, HERC6, HILPDA, HSD11B1, IFI27, IFI35, IFI44, IFI44L, IFI6, IFIH1, IFIT3, IL1RN, IL23A, IL6, ISG15, ISG20, LAMB3, LY6E, MARCKS, MET, MMP10, MMP12, MX1, NMB, NR4A3, OAS1, PHGDH, PLPP3, PTGS2, RIGI, RIPK2, RNF19B, RSAD2, SLC7A11, SMS, SOD2, STAT1, TLR2, TNFAIP2 (PMID 19192274)
- ACTR2, BSG, CREB1, FOXJ3, GUSBP14, IGL, IL7R, ITGB1, KPNA3, MAP3K7, PPIL2, SMC1A, TGFBR2, TPTEP1 (PMID 25339124)
- ABCC1, ABCC4, ABCC5, ATIC, DHFR, GGH, TYMS (PMID 23897011)
- AQP3, CD83, NFKBIE, IL32, TNFAIP3 (PMID 17696278)
- CDH4, COL1A1, FZD2, ST6GALNAC5 (PMID 17379860)
- CCN4, DKK1, TAGLN (PMID 17320366)
- CDC25C, CDK1, CDK4 (PMID 21678067)
- PGAM1, PSMA2, SLC19A1 (PMID 24736981)
- UGT1A10, UGT1A8, UGT1A9 (PMID 20854796)
- BCL2, FAS (PMID 17132110)
- CXCL8, MMP3 (PMID 15476228)
- FAM117A, JARID2 (PMID 33770205)
- MAP2K6, MAPK14 (PMID 19100307)
- NFKB1, OCLN (PMID 29027214)
- PRC1, UBE2C (PMID 17374387)
- BCL2L12 (PMID 23792648)
- CASP6 (PMID 18483502)
- CD68 (PMID 19732956)
- CYP3A4 (PMID 16837568)
- ERN1 (PMID 34350509)
- IL12A (PMID 22133036)
- KRAS (PMID 24688052)
- MAT2A (PMID 22193356)
- TNFSF11 (PMID 15593184)

Methotrexate results in increased expression of protein:
- ABCC1, ABCG2, CIT, CRYL1, ENO1, KRT18, NDUFA10, NPM1, VIM (PMID 24736981)
- CCL5, HSPB1, IFNG, IL10, IL1B, IL2, MAPKAPK2 (PMID 19100307)
- CASP8, CDKN1A, MDM2, TNFRSF10A, TNFRSF10B (PMID 17637740)
- C3, CXCL8 (PMID 24657277)
- CCNA2, FAS (PMID 23799623)
- COL4A4, DES (PMID 8667468)
- ABCB1 (PMID 15239124)
- ACTA2 (PMID 27605418)
- ADORA3 (PMID 17101059)
- ANGPT2 (PMID 21819747)
- ANPEP (PMID 2877729)
- BAX (PMID 34350509)
- CASP3 (PMID 25330300)
- CCNB1 (PMID 19548002)
- CDH1 (PMID 21114963)
- COL3A1 (PMID 7577576)
- DHFR (PMID 19570950)
- GLB1 (PMID 21678067)
- MBP (PMID 9552059)
- ODC1 (PMID 16598758)
- SOD2 (PMID 25575725)
- TP53 (PMID 21624110)
- TYMS (PMID 22484375)

Methotrexate results in decreased expression of protein:
- ALDOA, ERP29, FSCN1, HNRNPC, KRT8, PCBP1, PGAM1, POTEF, PSMA2, SLC19A1, TPI1 (PMID 24736981)
- BECN1, HIF1A, HSPA1A, HSPA5, MAP1LC3B (PMID 34350509)
- CCL3, CCL4, IL4, IL6, TNF (PMID 19100307)
- CD4, CD68, CD8A, ICAM1, SELE (PMID 15476228)
- ANGPT1, VEGFA (PMID 21819747)
- BCL2, CASP3 (PMID 23799623)
- CCL20, CXCL8 (PMID 19192274)
- EZH2 (PMID 21114963)
- KRAS (PMID 24688052)
- MAT2A (PMID 22193356)
- MTR (PMID 16598758)
- TNFSF11 (PMID 15593184)

Methotrexate affects the expression of mRNA:
- ABCC3, GART (PMID 23897011)
- ALKBH1, SPG11 (PMID 24449571)
- BAX, BCL2 (PMID 23792648)
- MAPKAPK2 (PMID 19100307)
- SLC19A1 (PMID 23838799)

Methotrexate results in decreased secretion of protein:
- IFNG, IL2, IL6, TNF (PMID 16321374)
- ALB, IL13 (PMID 27605418)
- ANG, VEGFA (PMID 34350509)

Methotrexate results in increased secretion of protein:
- IL1B, IL6 (PMID 24444433)
- AVP (PMID 3176582)
- CCL2 (PMID 27605418)
- CXCL8 (PMID 19100307)
- TNFRSF11B (PMID 15593184)

Methotrexate results in increased phosphorylation of protein:
- MAP3K7, MAPK14 (PMID 19100307)
- CREB1 (PMID 25575725)
- H2AX (PMID 21114963)
- JUN (PMID 25327736)
- RB1 (PMID 22484375)

Methotrexate results in decreased activity of protein:
- ABCB4 (PMID 28437613)
- NAT1 (PMID 16003948)
- QDPR (PMID 1793349)
- SLC46A1 (PMID 17475902)

Methotrexate results in increased cleavage of protein:
- CASP3, CASP7 (PMID 18483502)
- PARP1 (PMID 17286800)

Methotrexate results in decreased expression of:
- CXCL8, NR4A2, TNF (PMID 19732956)

Methotrexate results in increased expression of protein alternative form:
- AHI1 (PMID 19379585)
- COL3A1 (PMID 2297495)

Methotrexate results in increased expression of protein modified form:
- CASP3 (PMID 24935781)
- HLA-G (PMID 16906016)

Methotrexate results in increased expression of:
- FOS, JUN (PMID 24444433)

Methotrexate results in increased activity of protein:
- ALPI (PMID 16598758)

Methotrexate results in increased degradation of protein:
- CDC25A (PMID 22484375)

Methotrexate affects the expression of protein alternative form:
- COL3A1 (PMID 15787813)

Methotrexate binds to protein:
- G6PD (PMID 38266663)

Methotrexate results in decreased expression of mRNA mutant form:
- KRAS (PMID 24688052)

Methotrexate affects the localization of protein:
- MTR (PMID 22484375)

Methotrexate results in decreased activity of protein modified form:
- NAT1 (PMID 16003948)

Interactions in context:
- [Folic Acid deficiency co-treated with Methotrexate] results in increased expression of AADAC mRNA (PMID 24657277)
- [Folic Acid deficiency co-treated with Methotrexate] results in increased expression of ABCA1 mRNA (PMID 24657277)
- Methotrexate inhibits the reaction [IFNG protein results in decreased expression of ABCA1 mRNA] (PMID 19035488)
- Methotrexate inhibits the reaction [N-(2-cyclohexyloxy-4-nitrophenyl)methanesulfonamide results in decreased expression of ABCA1 mRNA] (PMID 19035488)
- ZM 241385 inhibits the reaction [Methotrexate inhibits the reaction [IFNG protein results in decreased expression of ABCA1 mRNA]] (PMID 19035488)
- ZM 241385 inhibits the reaction [Methotrexate inhibits the reaction [N-(2-cyclohexyloxy-4-nitrophenyl)methanesulfonamide results in decreased expression of ABCA1 mRNA]] (PMID 19035488)
- ZM 241385 inhibits the reaction [Methotrexate results in increased expression of ABCA1 mRNA] (PMID 19035488)
- ABCA2 mRNA results in decreased susceptibility to Methotrexate (PMID 16928819)
- ABCA3 mRNA results in decreased susceptibility to Methotrexate (PMID 16928819)
- ABCB1 gene polymorphism affects the reaction [Methotrexate results in decreased secretion of IFNG protein] (PMID 16321374)
- ABCB1 gene polymorphism affects the reaction [Methotrexate results in decreased secretion of IL2 protein] (PMID 16321374)
- ABCB1 gene polymorphism affects the reaction [Methotrexate results in decreased secretion of TNF protein] (PMID 16321374)
- ABCB1 gene polymorphism affects the susceptibility to Methotrexate (PMID 16321374, 22104130, 25007187)
- ABCB1 gene polymorphism affects the susceptibility to [Methotrexate co-treated with Methylprednisolone] (PMID 16932953)
- ABCB1 gene SNP affects the susceptibility to Methotrexate (PMID 18381794, 22859359)
- ABCB1 polymorphism results in increased susceptibility to Methotrexate (PMID 21887680)
- ABCB1 protein affects the susceptibility to [Cyclophosphamide co-treated with Methotrexate co-treated with Fluorouracil] (PMID 12576456)
- ABCB1 protein results in increased susceptibility to [Methotrexate co-treated with Methylprednisolone] (PMID 16932953)
- Vitamin B 12 inhibits the reaction [Methotrexate results in increased expression of ABCB1 mRNA] (PMID 17982279)
- ABCC1 gene SNP affects the susceptibility to Methotrexate (PMID 18256692)
- ABCC1 protein affects the transport of Methotrexate (PMID 15718312)
- ABCC1 protein mutant form results in increased transport of Methotrexate (PMID 18336795)
- ABCC1 protein results in decreased susceptibility to Methotrexate (PMID 22095822)
- ABCC1 protein results in increased export of Methotrexate (PMID 27297967)
- ABCC11 mRNA results in decreased abundance of Methotrexate (PMID 20718756)
- ABCC11 mRNA results in decreased susceptibility to Methotrexate (PMID 20718756)
- ABCC11 protein results in decreased susceptibility to Methotrexate (PMID 17237272, 20718756)
- ABCC2 gene polymorphism affects the susceptibility to and affects the metabolism of Methotrexate (PMID 25007187)
- ABCC2 gene SNP affects the susceptibility to Methotrexate (PMID 18381794, 23222202)
- ABCC2 polymorphism results in increased susceptibility to Methotrexate (PMID 21887680)
- ABCC2 protein affects the export of and results in decreased susceptibility to Methotrexate (PMID 15864128)
- ABCC2 protein affects the transport of Methotrexate (PMID 11500505)
- ABCC2 protein mutant form results in increased susceptibility to Methotrexate (PMID 15864128)
- ABCC2 protein results in decreased susceptibility to Methotrexate (PMID 19394316, 22095822)
- Methotrexate inhibits the reaction [ABCC2 protein results in increased export of Fosinopril] (PMID 22095822)
- ABCC3 gene mutant form affects the susceptibility to Methotrexate (PMID 19426680)
- ABCC3 gene SNP affects the susceptibility to Methotrexate (PMID 22859359)
- 2,4-dinitrophenyl-S-(N-acetylcysteine) inhibits the reaction [ABCC4 protein results in increased transport of Methotrexate] (PMID 11856762)
- 4-nitrophenylglucuronide inhibits the reaction [ABCC4 protein results in increased transport of Methotrexate] (PMID 11856762)
- ABCC4 gene SNP affects the susceptibility to Methotrexate (PMID 23222202)
- ABCC4 protein results in decreased susceptibility to Methotrexate (PMID 17003774)
- ABCC4 protein results in increased export of Methotrexate (PMID 21483698)
- ABCC4 protein results in increased transport of Methotrexate (PMID 11856762)
- hippuric acid inhibits the reaction [ABCC4 protein results in increased export of Methotrexate] (PMID 21483698)
- Indican inhibits the reaction [ABCC4 protein results in increased export of Methotrexate] (PMID 21483698)
- indoleacetic acid inhibits the reaction [ABCC4 protein results in increased export of Methotrexate] (PMID 21483698)
- Kynurenic Acid inhibits the reaction [ABCC4 protein results in increased export of Methotrexate] (PMID 21483698)
- naphthyl glucuronide inhibits the reaction [ABCC4 protein results in increased transport of Methotrexate] (PMID 11856762)
- phenylacetic acid inhibits the reaction [ABCC4 protein results in increased export of Methotrexate] (PMID 21483698)
- S-(2,4-dinitrophenyl)glutathione inhibits the reaction [ABCC4 protein results in increased transport of Methotrexate] (PMID 11856762)
- Uric Acid inhibits the reaction [ABCC4 protein affects the transport of Methotrexate] (PMID 15454390)
- ABCC5 protein results in decreased susceptibility to Methotrexate (PMID 15897250)
- ABCG2 gene polymorphism affects the susceptibility to Methotrexate (PMID 21064136)
- ABCG2 gene SNP affects the susceptibility to Methotrexate (PMID 18256692)
- ABCG2 protein affects the transport of Methotrexate (PMID 17032904)
- ABCG2 protein affects the transport of Methotrexate analog (PMID 17032904)
- ABCG2 protein results in decreased susceptibility to Methotrexate (PMID 21971989)
- ABCG2 protein results in increased export of and results in decreased susceptibility to Methotrexate (PMID 17032904)
- ABCG2 protein results in increased export of Methotrexate (PMID 18829547, 21971989)
- ABCG2 protein results in increased transport of Methotrexate (PMID 19114588)
- ABCG2 results in increased export of Methotrexate (PMID 19232821)
- Erlotinib Hydrochloride inhibits the reaction [ABCG2 protein results in increased export of Methotrexate] (PMID 18829547)
- Erlotinib Hydrochloride inhibits the reaction [ABCG2 results in increased export of Methotrexate] (PMID 19232821)
- Lapatinib inhibits the reaction [ABCG2 protein results in increased export of Methotrexate] (PMID 18829547)
- Methotrexate inhibits the reaction [ABCG2 protein results in increased export of bisbenzimide ethoxide trihydrochloride] (PMID 26907376)
- Methotrexate inhibits the reaction [ABCG2 protein results in increased export of Glutathione] (PMID 20332504)
- Protons promotes the reaction [ABCG2 protein results in increased export of and results in decreased susceptibility to Methotrexate] (PMID 17032904)
- resveratrol-4'-O-glucuronide inhibits the reaction [ABCG2 protein results in increased transport of Methotrexate] (PMID 19114588)
- Resveratrol analog inhibits the reaction [ABCG2 protein results in increased transport of Methotrexate] (PMID 19114588)
- Sunitinib inhibits the reaction [ABCG2 results in increased export of Methotrexate] (PMID 19232821)
- tryptoquivaline inhibits the reaction [ABCG2 protein results in increased export of Methotrexate] (PMID 18829547)
- ACTR1A protein affects the susceptibility to Methotrexate (PMID 16217747)
- ADAR protein results in decreased susceptibility to Methotrexate (PMID 28188287)
- [ADAR protein results in increased expression of DHFR protein] which results in decreased susceptibility to Methotrexate (PMID 28188287)
- ADGRL2 protein affects the susceptibility to Methotrexate (PMID 16217747)
- [Antirheumatic Agents co-treated with Methotrexate] results in decreased expression of ADI1 mRNA (PMID 16817978)
- ADIRF protein affects the susceptibility to Methotrexate (PMID 16217747)
- AIM2 protein affects the susceptibility to Methotrexate (PMID 16217747)
- [Antirheumatic Agents co-treated with Methotrexate] results in decreased expression of AKAP9 mRNA (PMID 16817978)
- ALOX5 protein affects the susceptibility to Methotrexate (PMID 16217747)
- 2-(2-amino-3-methoxyphenyl)-4H-1-benzopyran-4-one promotes the reaction [Methotrexate results in increased activity of ALPI protein] (PMID 16598758)
- 5,6,7,8-tetrahydrofolic acid inhibits the reaction [Methotrexate results in increased activity of ALPI protein] (PMID 16598758)
- Adenosine inhibits the reaction [Methotrexate results in increased activity of ALPI protein] (PMID 16598758)
- Colforsin inhibits the reaction [Methotrexate results in increased activity of ALPI protein] (PMID 16598758)
- Hypoxanthine inhibits the reaction [Methotrexate results in increased activity of ALPI protein] (PMID 16598758)
- Thymidine promotes the reaction [Methotrexate results in increased activity of ALPI protein] (PMID 16598758)
- Wortmannin promotes the reaction [Methotrexate results in increased activity of ALPI protein] (PMID 16598758)
- ALPP protein affects the susceptibility to Methotrexate (PMID 16217747)
- AMPD1 gene polymorphism affects the susceptibility to Methotrexate (PMID 16947783, 17530705)
- [Methotrexate co-treated with theaflavin-3,3'-digallate] results in decreased secretion of ANG protein (PMID 34350509)
- [Folic Acid deficiency co-treated with Methotrexate] results in increased expression of ANKRA2 mRNA (PMID 24657277)
- [Folic Acid deficiency co-treated with Methotrexate] results in decreased expression of ANLN mRNA (PMID 24657277)
- ANXA11 protein affects the susceptibility to Methotrexate (PMID 16217747)
- AOC1 protein affects the susceptibility to Methotrexate (PMID 16217747)
- [Methotrexate analog binds to Lipids] which results in decreased expression of AOC3 mRNA (PMID 24065615)
- AOX1 protein affects the metabolism of Methotrexate (PMID 20444863)
- Methotrexate binds to and results in decreased activity of AR protein (PMID 25752796)
- [Folic Acid deficiency co-treated with Methotrexate] results in increased expression of AREG mRNA (PMID 24657277)
- ARFIP1 protein affects the susceptibility to Methotrexate (PMID 16217747)
- [Folic Acid deficiency co-treated with Methotrexate] results in increased expression of ARG2 mRNA (PMID 24657277)
- [Folic Acid deficiency co-treated with Methotrexate] results in decreased expression of ARHGAP11A mRNA (PMID 24657277)
- ARHGDIA protein affects the susceptibility to Methotrexate (PMID 16217747)
- ARID5B gene SNP affects the abundance of Methotrexate (PMID 24712521)
- ARL6IP4 protein affects the susceptibility to Methotrexate (PMID 16217747)
- [Folic Acid deficiency co-treated with Methotrexate] results in decreased expression of ASF1B mRNA (PMID 24657277)
- [Folic Acid deficiency co-treated with Methotrexate] results in decreased expression of ASPM mRNA (PMID 24657277)
- [Folic Acid deficiency co-treated with Methotrexate] results in increased expression of ATF3 mRNA (PMID 24657277)
- ATF5 protein affects the susceptibility to Methotrexate (PMID 16217747)
- ATIC gene polymorphism affects the susceptibility to Methotrexate (PMID 16947783, 17530705)
- ATIC gene SNP affects the susceptibility to Methotrexate (PMID 17410198)
- ATP5F1D protein affects the susceptibility to Methotrexate (PMID 16217747)
- [Folic Acid deficiency co-treated with Methotrexate] results in decreased expression of AURKA mRNA (PMID 24657277)
- B3GNT3 protein affects the susceptibility to Methotrexate (PMID 16217747)
- BAG6 protein affects the susceptibility to Methotrexate (PMID 16217747)
- [Methotrexate co-treated with theaflavin-3,3'-digallate] results in increased expression of BAX protein (PMID 34350509)
- SOD2 protein polymorphism affects the reaction [Methotrexate affects the expression of BAX mRNA] (PMID 25330300)
- [Folic Acid deficiency co-treated with Methotrexate] results in decreased expression of BCHE mRNA (PMID 24657277)
